Organism: Mus musculus
Source: PhosphoSitePlus regulatory sites

Modified sites with a known effect (1):
- K123 acetylation: RTMVVHEkQDDLGKG | domain Sod_Cu | function: intracellular localization | PMID 28066183

Protein: Sod1 (superoxide dismutase 1, soluble)
Protein type: Apoptosis; EC 1.15.1.1; Mitochondrial; Nuclear receptor co-regulator; Oxidoreductase
UniProt: P08228
